CMP-pseudaminate biosynthesis

Organisms with evidence: Campylobacter coli, Campylobacter jejuni, Helicobacter pylori, Pseudomonas aeruginosa
Source: MetaCyc
The source copy stores no step order; order and directions below are inferred from shared metabolites.

Reaction steps:
1. UDP-N-acetyl-α-D-glucosamine => UDP-2-acetamido-2,6-dideoxy-β-L-arabino-hex-4-ulose + H2O (EC 4.2.1.115; RXN-9998)
   enzyme: UDP-N-acetylglucosamine 4,6-dehydratase [Helicobacter pylori], encoded by pseB (HP_0840); cofactors: NADP+; inhibited by UDP-α-D-galactose
   enzyme: UDP-N-acetylglucosamine 4,6-dehydratase [Pseudomonas aeruginosa], encoded by wbjB (Q9KID0); cofactors: NADP+
   enzyme: UDP-N-acetylglucosamine 4,6-dehydratase [Vibrio cholerae O37], encoded by wbvB (Q8L348)
   enzyme: UDP-N-acetylglucosamine 4,6-dehydratase (configuration-inverting), encoded by pseB (A0A0A8J869)
2. UDP-2-acetamido-2,6-dideoxy-β-L-arabino-hex-4-ulose + L-glutamate <=> UDP-4-amino-4,6-dideoxy-N-acetyl-β-L-altrosamine + 2-oxoglutarate (EC 2.6.1.92; RXN-9999)
   enzyme: UDP-2-acetamido-2,6-dideoxy-β-L-arabino-hex-4-ulose aminotransferase [Helicobacter pylori], encoded by pseC (HP_0366); cofactors: pyridoxal 5'-phosphate
   enzyme: UDP-2-acetamido-2,6-dideoxy-β-L-arabino-hex-4-ulose aminotransferase [Bacillus cereus], encoded by BC_5273; cofactors: pyridoxal 5'-phosphate
3. UDP-4-amino-4,6-dideoxy-N-acetyl-β-L-altrosamine + acetyl-CoA => H+ + UDP-2,4-diacetamido-2,4,6-trideoxy-β-L-altropyranose + coenzyme A (EC 2.3.1.202; RXN-10000)
   enzyme: UDP-4-amino-4,6-dideoxy-β-L-AltNAc o-acetyltransferase [Helicobacter pylori], encoded by pseH (HP_0327)
4. UDP-2,4-diacetamido-2,4,6-trideoxy-β-L-altropyranose + H2O => H+ + 2,4-diacetamido-2,4,6-trideoxy-β-L-altropyranose + UDP (EC 3.6.1.57; RXN-10001)
   enzyme: UDP-2,4-diacetamido-2,4,6-trideoxy-β-L-altropyranose hydrolase, gene not recorded
   enzyme: UDP-2,4-diacetamido-2,4,6-trideoxy-beta-L-altropyranose hydrolase [Helicobacter pylori], encoded by pseG
5. phosphoenolpyruvate + 2,4-diacetamido-2,4,6-trideoxy-β-L-altropyranose + H2O => pseudaminate + phosphate (EC 2.5.1.97; RXN-10002)
   enzyme: pseudaminic acid synthase [Campylobacter jejuni], encoded by pseI (Cj1317); activated by Mn2+ (allosteric), Co2+ (allosteric)
6. pseudaminate + CTP => CMP-pseudaminate + diphosphate (EC 2.7.7.81; RXN-10003)
   enzyme: pseudaminic acid cytidylyltransferase [Helicobacter pylori], encoded by pseF (HP_0326)

Genes (9): pseB, wbjB, wbvB, pseC, BC_5273, pseH, pseG, pseI, pseF

Identifier: PWY-6143
Synonyms: CMP-pseudaminic acid biosynthesis
Pathway class: CMP-sugar Biosynthesis
Expected taxonomic range: Bacteria
References: PMID 11342554, 16120604, 10954725, 16462751, 16651261, 12044670, 11768534, 14719362, 6437679, 12791140, 16316188, 16751642, 16286454, 16421095, 11461915

Summary:
Pseudaminic acid is a sialic acid-like sugar that was discovered in Pseudomonas aeruginosa [PMID 6437679]. It belongs to a class of nonulosonic acids that are unique to microorganisms and consists of 5,7-diacetamido-3,5,7,9-tetradeoxy-nonulosonate derivatives that can exhibit configurational differences compared with neuraminate [PMID 14719362]. Sugars that belong to this class have been found in many Gram-negative bacterial species as constituents of important cell surface glycoconjugates, such as LPS [PMID 14719362], capsular polysaccharide [PMID 11768534], pili [PMID 11342554], and flagella [PMID 11461915, 12791140]. These modifications are expected to influence pathogenesis through bacterial adhesion, invasion, and immune evasion [PMID 16462751].

Helicobacter pylori, which is known as a causative agent of gastric and duodenal ulcers, heavily modifies its flagellin with 5,7-diacetamido-3,5,7,9-tetradeoxy-L-glycero-α-L-manno-nonulosonate [PMID 12791140]. Flagellin glycosylation is a necessary modification allowing flagellar assembly, bacterial motility, colonization, and as a result, virulence [PMID 12044670, 16316188].

Several genes involved in this process have been discovered in Campylobacter jejuni and Helicobacter pylori, and mutations in these genes completely abolished flagellar assembly and cell motility [PMID 12044670, 12791140, 16120604]. A six step pathway from UDP-N-acetyl-α-D-glucosamine to 5,7-diacetamido-3,5,7,9-tetradeoxy-L-glycero-α-L-manno-nonulosonate was ultimately proposed for Helicobacter pylori [PMID 16651261], and all six enzymes catalyzing it have been identified and characterized, although not all of them to the same level [PMID 10954725, 16286454, 16421095, 16651261, 16751642]. When all of the purified enzymes were combined in a single reaction vessel, they were able to catalyze the total conversion of UDP-N-acetyl-α-D-glucosamine to CMP-pseudaminate. However, since CMP-pseudaminate apparently inhibits some of the earlier enzymes of the pathway, optimal conversion was achieved when the process was divided into two reactions, the first one consisting of the first five enzymes, and the second one consisting of pseudaminic acid cytidylyltransferase alone [PMID 16751642].
